Reaction: H+ + NADPH + 4-Hexen-3-one <-> NADP+ + 3-Hexanone (SABIO-RK)

Arabidopsis thaliana: With NAD(+) or NADP(+) as acceptor (EC 1.3.1), AOR (Q9ZUC1). Source: NADPH-dependent reductases involved in the detoxification of reactive carbonyls in plants (PMID 21169366).
  4-Hexen-3-one + NADPH + H+ => 3-Hexanone + NADP+; rate law Michaelis-Menten; recombinant; pH 7; concentration(NADPH) 0.0001 M, kcat/Km(4-Hexen-3-one) 2.75e+04 ± 5200 M^-1 s^-1, kcat 3.3 ± 0.3 s^-1, Km(4-Hexen-3-one) 0.00012 ± 2e-05 M
Cucumis sativus: With NAD(+) or NADP(+) as acceptor (EC 1.3.1), ChlAOR (E2S0A5). Source: NADPH-dependent reductases involved in the detoxification of reactive carbonyls in plants (PMID 21169366).
  NADPH + 4-Hexen-3-one + H+ => 3-Hexanone + NADP+; tissue leaf; rate law Michaelis-Menten; pH 7; kcat/Km(4-Hexen-3-one) 2.96e+06 ± 7.4e+05 M^-1 s^-1, concentration(NADPH) 0.0001 M, Km(4-Hexen-3-one) 2.3e-05 ± 5e-06 M, kcat 68 ± 8.2 s^-1